nuclear transport factor 2
KEGG ortholog K28773
Symbol: NUTF2

[Genes in model organisms]
* Homo sapiens (human): NUTF2, NUTF2P4
* Drosophila melanogaster (fruit fly): Ntf-2r, Ntf-2
* Arabidopsis thaliana (thale cress): NTL, NTF2A, NTF2B
* Rattus norvegicus (rat): Nutf2l1, Nutf2
* Oryza sativa japonica (Japanese rice): 4325860, NTF-2
